Alkanes
Homo sapiens, Comparative Toxicogenomics Database, MeSH D000473

Alkanes results in increased expression of mRNA:
- EGR3, TFF1 (PMID 21990342)
